Enzyme: choline oxidase
EC 1.1.3.17
Class: Oxidoreductases > Acting on the CH-OH group of donors > With oxygen as acceptor
Systematic name: choline:oxygen 1-oxidoreductase

[Reaction]
- choline + 2 O2 + H2O = betaine + 2 H2O2 (overall reaction)
- (1a) choline + O2 = betaine aldehyde + H2O2
- (1b) betaine aldehyde + O2 + H2O = betaine + H2O2

[Reactions in KEGG]
- Choline + 2 Oxygen + H2O <=> Betaine + 2 Hydrogen peroxide (R08212)
- Choline + Oxygen <=> Betaine aldehyde + Hydrogen peroxide (R01022)
- Betaine aldehyde + Oxygen + H2O <=> Betaine + Hydrogen peroxide (R08211)

[Substrates]
- choline; O2; H2O; betaine aldehyde

[Products]
- betaine; H2O2; betaine aldehyde

[Pathways]
- Glycine, serine and threonine metabolism (map00260)
- One carbon pool by folate (map00670)
- Metabolic pathways (map01100)

[Comment]
- A flavoprotein (FAD). In many bacteria, plants and animals, the osmoprotectant betaine is synthesized using different enzymes to catalyse the conversion of (1) choline into betaine aldehyde and (2) betaine aldehyde into betaine. In plants, the first reaction is catalysed by EC 1.14.15.7, choline monooxygenase, whereas in animals and many bacteria, it is catalysed by either membrane-bound choline dehydrogenase (EC 1.1.99.1) or soluble choline oxidase (EC 1.1.3.17) [6]. The enzyme involved in the second step, EC 1.2.1.8, betaine-aldehyde dehydrogenase, appears to be the same in those plants, animals and bacteria that use two separate enzymes.

[Orthologs]
- choline oxidase (codA, K17755)

[History]
- EC 1.1.3.17 created 1978, modified 2005, modified 2007

[References]
- Ikuta S et al. Purification and characterization of choline oxidase from Arthrobacter globiformis. J Biochem (Tokyo) 82:1741-9 (1977) PMID:599154
- Rozwadowski KL et al. Choline oxidase, a catabolic enzyme in Arthrobacter pascens, facilitates adaptation to osmotic stress in Escherichia coli. J Bacteriol 173:472-8 (1991) PMID:1987142
- Rand T et al. Structural characterization and mapping of the covalently linked FAD cofactor in choline oxidase from Arthrobacter globiformis. Biochemistry 42:7188-94 (2003) PMID:12795615
- Gadda G et al. The trimethylammonium headgroup of choline is a major determinant for substrate binding and specificity in choline oxidase. Arch Biochem Biophys 430:264-73 (2004) PMID:15369826
- Fan F and Gadda G. On the catalytic mechanism of choline oxidase. J Am Chem Soc 127:2067-74 (2005) PMID:15713082
- Waditee R et al. Isolation and functional characterization of N-methyltransferases that catalyze betaine synthesis from glycine in a halotolerant photosynthetic organism Aphanothece halophytica. J Biol Chem 278:4932-42 (2003) PMID:12466265
- Fan F et al. Cloning, sequence analysis, and purification of choline oxidase from Arthrobacter globiformis: a bacterial enzyme involved in osmotic stress tolerance. Arch Biochem Biophys 421:149-58 (2004) PMID:14678796
- Gadda G. Kinetic mechanism of choline oxidase from Arthrobacter globiformis. Biochim Biophys Acta 1646:112-8 (2003) PMID:12637017
